Galactitol 1-phosphate (cpd03752) in ModelSEED biochemistry

formula C6H13O9P, charge -2, mass 261.0; SMILES O=P([O-])([O-])OC[C@H](O)[C@@H](O)[C@@H](O)[C@H](O)CO; InChIKey GACTWZZMVMUKNG-DPYQTVNSSA-L

Synonyms: 1-O-phosphonato-D-galactitol; D-Galactitol 1-phosphate; D-Galactitol 6-phosphate; D-galactitol 1-phosphate; L-Galactitol 1-phosphate; L-Galactitol 6-phosphate; galactitol 1-phosphate dianion; galactitol-1-phosphate

KEGG C06311; MetaCyc GALACTITOL-1-PHOSPHATE; ChEBI 60083; BiGG galt1p

Formed in:
- Phosphoenolpyruvate [inside] + Dulcose [outside] <=> Pyruvate [inside] + Galactitol 1-phosphate [inside] (rxn05567)
- Dulcose + Protein N-pros-phosphohistidine <=> Galactitol 1-phosphate + Protein histidine (rxn06934, EC 2.7.1.69)
- H+ [inside] + Dulcose [outside] + PTSH-PHOSPHORYLATED [inside] <=> Galactitol 1-phosphate [inside] + Protein-Histidines [inside] (rxn44152, EC 2.7.1.200)
- Dulcose [outside] + N(pros)-phospho-L-histidyl-[protein] [inside] <=> Galactitol 1-phosphate [inside] + L-histidyl-[protein] [inside] (rxn52775)
Consumed in:
- NAD + Galactitol 1-phosphate <=> NADH + H+ + L-Tagatose 6-phosphate (rxn03489, EC 1.1.1.251)
- NAD + Galactitol 1-phosphate <=> NADH + H+ + D-Tagatose 6-phosphate (rxn03856, EC 1.1.1.-, 1.1.1.251)
- NAD + Galactitol 1-phosphate <=> NADH + H+ + keto-D-tagatose 6-phosphate (rxn40606, EC 1.1.1.251)
- H2O + Galactitol 1-phosphate => Phosphate + Dulcose (rxn45414, EC 3.1.3.50)
- NAD + Galactitol 1-phosphate <=> NADH + H+ + keto-L-tagatose 6-phosphate (rxn48957)